Automatic matches of the figure's words to Drosophila melanogaster gene names (unchecked): Pdf, gas, Galphas, gy, gb, ac, dnc, Pka-C1

Caption: Gαs (, this study), PKA-C1 (this study) and adenylate cyclase AC3 (at least in PDF-positive sLNvs) () are positive components of PDFR signaling. Our work reveals that GW182 also promotes PDFR signaling by repressing DNC, which degrades cAMP and thus represses PDFR signaling. GW182-mediated DNC repression is controlled by light. Grey shapes are as yet unidentified components of the PDFR signaling pathway.
Paper: GW182 controls Drosophila circadian behavior and PDF-Receptor signaling. Yong Zhang, et al. Neuron. ;78(1):152-165. PMC3629553, F7
Pathway figure: GW182 controls Drosophila circadian behavior and PDF-Receptor signaling
